PGS1 (phosphatidylglycerophosphate synthase 1)
Signalling relations curated in SPIKE. Organism: Homo sapiens.

- Interacts with: PDLIM1 (Y2H) [PMID 17145710]; GABARAP (Y2H) [PMID 17145710]